# KSHV K15 to JNK signaling pathway
KEGG network element N00189, Homo sapiens
Type: Pathogen

## Definition
K15 -> MKK4/7

## Steps
(1) K15 activates MKK4/7 (MAP2K4, MAP2K7).

## Perturbants
- K21651 (K15)  K15; KSHV signal transducing membrane protein

## Genes
- MAP2K4; mitogen-activated protein kinase kinase 4 (GeneID 6416)
- MAP2K7; mitogen-activated protein kinase kinase 7 (GeneID 5609)

## Network maps
- Other MAPK signaling (cancer) (nt06211)
- Kaposi sarcoma-associated herpesvirus (KSHV) (nt06164)

## Pathways
- Kaposi sarcoma-associated herpesvirus infection (hsa05167)

## Diseases
- Kaposi sarcoma (H00041)

## References
- Abere B and Schulz TF. KSHV non-structural membrane proteins involved in the activation of intracellular signaling pathways and the pathogenesis of Kaposi's sarcoma. Curr Opin Virol 20:11-19 (2016) doi:10.1016/j.coviro.2016.07.008
- Schulz TF and Cesarman E. Kaposi Sarcoma-associated Herpesvirus: mechanisms of oncogenesis. Curr Opin Virol 14:116-28 (2015) doi:10.1016/j.coviro.2015.08.016
- Brinkmann MM et al. Modulation of host gene expression by the K15 protein of Kaposi's sarcoma-associated herpesvirus. J Virol 81:42-58 (2007) doi:10.1128/JVI.00648-06
- Brinkmann MM et al. Activation of mitogen-activated protein kinase and NF-kappaB pathways by a Kaposi's sarcoma-associated herpesvirus K15 membrane protein. J Virol 77:9346-58 (2003) doi:10.1128/JVI.77.17.9346-9358.2003
